General transcription factor complex TFIID, TAF4B variant
Organism: Homo sapiens
Complex Portal accession: CPX-930
Also called: Transcription factor complex IID, variant TAF4B
Assembly: Heterononadecamer

General transcription factor complex primarily found in spermatocytes that acts as the primary core promoter recognition factor in the initiation of RNA polymerase II (Pol II)-dependent transcription. The TBP subunit of TFIID recognizes and binds to the TATA box (if present), while TAF1 and TAF2 interact with the Initiator element (Inr), and TAF1 and the TAF6-TAF9 module recognizes the downstream core promoter element (DPE). Other core promoter elements, such as the motif ten element (MTE), may also be involved. Binding of the general transcription factor complex TFIIA (CPX-519) enhances binding of TFIID to the core promoter and nucleates pre-initiation complex (PIC) assembly. Following recruitment of TFIIA to TFIID, TFIIB, TFIIF (CPX-79), Pol II, TFIIE and TFIIH are successively assembled at the core promoter, allowing the PIC to initiate Pol II transcription. While TFIID is essential for transcription and its post-mitotic reinitiation, the loss of one or more subunits does not harm ongoing transcription during any given cell cycle. TFIID promoter binding appears to be regulated by histone modifications: TAF1 bromodomains (1361-1617 aa, IPR001487) bind the modified histone tails of acetylated H4K16, H4K5/K12 and H4K8/K16. TAF1 also appears to exhibit histone acetyltransferase activity towards histones H3 and H4. TAF3 and the PHD domains of other TFIID subunits bind modified histone tails carrying trimethylated H3K4 in combination with acetylated H3K9 and H3K14. TAF1 phosphorylates TP53 (P046370) on Thr-55, leading to TP53 degradation and G1 cell cycle progression.

Properties: Variant of the canonical TFIID complex (CPX-915) containing TAF4B instead of TAF4. Thought to have the same function as the canonical complex. TFIID can be divided into three lobes, A, B and C which arrange around a central cavity. The conformation of lobe A relative to lobes B and C changes as TFIID binds to both, TFIIA (CPX-519) and the core promoter, enhancing its DNA-binding capacity. In the canonical (or unbound) state, TATA-box binding protein TBP of lobe A binds the TAF1-TAF7 subcomplex of lobe C. Binding of TFIIA complex to TBP forms the rearranged (or promoter-bound) state, whereby lobe A is released from lobe C and binds proximal to lobe B and to the TATA-box. During this conformational change TBP is released from binding to TAF1 but its B lobe binding partner(s) are as yet to be determined. Lobe C contains at least TAF1, TAF2, TAF6, TAF7 and TAF8. The winged helix domain of TAF1 forms a major interaction at the junction of the downstream promoter elements MTE and DPE and the aminopeptidase-like domain (APD) of TAF2 domain 3 interacts with the MTE. TAF6 forms a homodimer that, together with TAF8, binds TAF2 of lobe C to lobe B. A core complex, formed by histone-fold domain (HFD)-containing subunits from lobes B and C, links the TAF1-TAF2-TAF7 subcomplex of lobe C to lobe A. It contains at least the HFD-containing heterodimers TAF4B-TAF12 (x2), TAF6-TAF9 (x2), TAF8-TAF10 and TAF11-TAF13 as well as two TAF5 subunits that appear to form the scaffold for the heterodimers. However, the HFD-containing heterodimers may be too far apart from each other to form histone-like tetramer and octamer structures. The core complex forms a clamp in which the remaining subunits assemble dynamically. TAF7 may get released from the PIC without loosing complex integrity and transcription initiation. MW >1 megaDa

Gene Ontology: nucleus (GO:0005634); protein serine/threonine kinase activity (GO:0004674); mRNA transcription from RNA polymerase II promoter (GO:0042789); positive regulation of transcription initiation from RNA polymerase II promoter (GO:0060261); RNA polymerase II transcriptional preinitiation complex assembly (GO:0051123); transcription factor TFIID complex (GO:0005669); RNA polymerase II regulatory region sequence-specific DNA binding (GO:0000977); histone acetyltransferase activity (GO:0004402); RNA polymerase II general transcription initiation factor activity (GO:0016251)

Components:
1. TBP (TATA-box-binding protein, UniProt P20226), 1 copy
2. TAF1 (Transcription initiation factor TFIID subunit 1, UniProt P21675), 1 copy
3. TAF6 (Transcription initiation factor TFIID subunit 6, UniProt P49848), 2 copies
4. TAF10 (Transcription initiation factor TFIID subunit 10, UniProt Q12962), 1 copy
5. TAF5 (Transcription initiation factor TFIID subunit 5, UniProt Q15542), 2 copies
6. TAF13 (Transcription initiation factor TFIID subunit 13, UniProt Q15543), 1 copy
7. TAF11 (Transcription initiation factor TFIID subunit 11, UniProt Q15544), 1 copy
8. TAF7 (Transcription initiation factor TFIID subunit 7, UniProt Q15545), 1 copy
9. TAF12 (Transcription initiation factor TFIID subunit 12, UniProt Q16514), 2 copies
10. TAF9 (Transcription initiation factor TFIID subunit 9, UniProt Q16594), 2 copies
11. TAF3 (Transcription initiation factor TFIID subunit 3, UniProt Q5VWG9), 1 copy
12. TAF2 (Transcription initiation factor TFIID subunit 2, UniProt Q6P1X5), 1 copy
13. TAF8 (Transcription initiation factor TFIID subunit 8, UniProt Q7Z7C8), 1 copy
14. TAF4B (Transcription initiation factor TFIID subunit 4B, UniProt Q92750), 2 copies

Disease: X-linked syndromic intellectual disability [MONDO:0020119]: an X-linked recessive neurodevelopmental disorder characterized by delayed psychomotor development, intellectual disability, and characteristic facial features.; X-linked dystonia-parkinsonism (DYT3) [MONDO:0010747]: a neurodegenerative movement disorder characterized by adult-onset parkinsonism that is frequently accompanied by focal dystonia, which becomes generalized over time, and that has a highly variable clinical course.; Spinocerebellar ataxia type 17 [MONDO:0011781]: a rare subtype of type I autosomal dominant cerebellar ataxia (ADCA type I; see this term). It is characterized by a variable clinical picture which can include dementia, psychiatric disorders, parkinsonism, dystonia, chorea, spasticity, and epilepsy.
EC: 2.7.11.1, 2.3.1.48
Reactome: R-HSA-109626
PDB structures: 4wv4, 1BH8, 1BH9, 4rgw
EMDB maps: EMD-2229
Evidence: biological system reconstruction evidence based on inference from background scientific knowledge used in manual assertion (ECO:0005547)
References: PMID 25586196, PMID 12237304, PMID 23332750, PMID 27007846, PMID 16531235, PMID 9695952, PMID 25412659, PMID 23292512, PMID 19308322